fraxetin 5-hydroxylase
EC 1.14.14.164
Class: Oxidoreductases > Acting on paired donors, with incorporation or reduction of molecular oxygen > With reduced flavin or flavoprotein as one donor, and incorporation of one atom of oxygen into the other donor
Systematic name: fraxetin,[reduced NADPH---hemoprotein reductase]:oxygen oxidoreductase (5-hydroxylating)
Also called: CYP82C4; fraxetin 5-monooxygenase

[Reaction]
* fraxetin + [reduced NADPH---hemoprotein reductase] + O2 = sideretin (reduced form) + [oxidized NADPH---hemoprotein reductase] + H2O

[Reactions in KEGG]
* Fraxetin + [Reduced NADPH---hemoprotein reductase] + Oxygen <=> Sideretin + [Oxidized NADPH---hemoprotein reductase] + H2O (R12223)

[Substrates]
* fraxetin; [reduced NADPH---hemoprotein reductase]; O2

[Products]
* sideretin; [oxidized NADPH---hemoprotein reductase]; H2O

[Pathways]
* Biosynthesis of various plant secondary metabolites (map00999)
* Biosynthesis of secondary metabolites (map01110)

[Comment]
* A cytochrome P-450 (heme-thiolate) protein involved in biosynthesis of iron(III)-chelating coumarins in higher plants.

[Orthologs]
* fraxetin 5-hydroxylase (CYP82C4, K23136): Arabidopsis CYP82C4

[History]
* EC 1.14.14.164 created 2018

[References]
* Rajniak J et al. Biosynthesis of redox-active metabolites in response to iron deficiency in plants. Nat Chem Biol 14:442-450 (2018) PMID:29581584
